Atrazine
Enchytraeus albidus, Comparative Toxicogenomics Database, MeSH D001280

Atrazine affects the expression of mRNA:
- ILKAP, MAL-A2, RDH3, SEC14L2 (PMID 22558331)
